# NPY-(3-36) (pig)
Type: peptide

Targets:
- Y1 receptor [Npy1r] (agonist, full agonist; pKi 7.7; rat; PMID 9145427)
- Y2 receptor [NPY2R] (agonist, full agonist; pKi 9.2; human; PMID 8632753)
- Y2 receptor [Npy2r] (agonist, full agonist; pKi 9.1; rat; PMID 11408607)
- Y4 receptor [Npy4r] (agonist, full agonist; pKi 7.7; rat; PMID 9145427)
- Y5 receptor [NPY5R] (agonist, full agonist; pKi 8.0; human; PMID 8824284)
- Y5 receptor [Npy5r] (agonist, full agonist; pKi 8.7; rat; PMID 8824284)